Causal activity model. Organism: Danio rerio.

1. activity of sycp1 [mutant phenotype: PMID 33842489]
   is causally upstream of or within homologous chromosome pairing at meiosis [mutant phenotype: PMID 33842489]

Gene products: sycp1

Model: Pairing of homologous chromosomes during meiosis enabled by sycp1 Drer